MNXR179761: cytochrome P450 75A5 / flavonoid 3'-monooxygenase / flavonoid 3'-hydroxylase (F3'H) (F3'5'H) (TT7)

Reaction: (2R,3R)-dihydroquercetin (MNXM1370060) + NADP(+) (MNXM5) + H2O (WATER) = Dihydrokaempferol (MNXM512070) + O2 (MNXM735438) + NADPH (MNXM738702)
Not balanced or not checked.
Compounds:
- (2R,3R)-dihydroquercetin (MNXM1370060; chebi:17948), C15H12O7, charge 0, SMILES O=C1C2=C(O)C=C(O)C=C2O[C@H](C2=CC=C(O)C(O)=C2)[C@H]1O
- NADP(+) (MNXM5; chebi:58349), C21H25N7O17P3, charge -3, SMILES NC(=O)C1=CC=C[N+]([C@@H]2O[C@H](COP(=O)([O-])OP(=O)([O-])OC[C@H]3O[C@@H](N4C=NC5=C4N=CN=C5N)[C@H](OP(=O)([O-])[O-])[C@@H]3O)[C@@H](O)[C@H]2O)=C1
- H2O (WATER; mnx:WATER), H2O, charge 0, SMILES [H]O[H]
- Dihydrokaempferol (MNXM512070; seedM:cpd29844)
- O2 (MNXM735438; chebi:15379), O2, charge 0, SMILES O=O
- NADPH (MNXM738702; chebi:57783), C21H26N7O17P3, charge -4, SMILES NC(=O)C1=CN([C@@H]2O[C@H](COP(=O)([O-])OP(=O)([O-])OC[C@H]3O[C@@H](N4C=NC5=C4N=CN=C5N)[C@H](OP(=O)([O-])[O-])[C@@H]3O)[C@@H](O)[C@H]2O)C=CC1
EC numbers: 1.14.13.21 (Transferred entry: 1.14.14.82)

The same reaction in each source database:
- ModelSEED rxn31370 (cytochrome P450 75A5 / flavonoid 3'-monooxygenase / flavonoid 3'-hydroxylase (F3'H) (F3'5'H) (TT7); R_R03124_c): NADPH + O2 + Dihydrokaempferol = H2O + NADP + Taxifolin
